Organism: Homo sapiens
Source: CORUM
Cell line: KB cell line
Purification: affinity chromatography technology; chromatography technology
Reference: PMID 9885572

Subunits (7):
- RBBP7 (RB binding protein 7, chromatin remodeling factor): Histone-binding protein RBBP7
- RBBP4 (RB binding protein 4, chromatin remodeling factor): Histone-binding protein RBBP4
- HDAC2 (histone deacetylase 2): Histone deacetylase 2
- MBD3 (methyl-CpG binding domain protein 3): Methyl-CpG-binding domain protein 3
- HDAC1 (histone deacetylase 1): Histone deacetylase 1
- MTA1 (metastasis associated 1): Metastasis-associated protein MTA1
- CHD4 (chromodomain helicase DNA binding protein 4): Chromodomain-helicase-DNA-binding protein 4

Complex: NuRD.1 complex
Several other subunits of the complex were found in the analysis, which have not been further characterized: N190, N170, N160, N140, N135, N130, N85, N75, N68, N66, N38.
Synonyms: nucleosome remodeling and histone deacetylation complex
Functions: histone deacetylase activity; nucleus; DNA topological change; protein deacetylation; hormone-mediated signaling pathway; signaling; negative regulation of DNA-templated transcription; chromosome organization
